ANGPTL4/NOX4/ROS pathway in regulation of hyperlipidemia-induced CRC metastasis
Oleic acid-induced NOX4 is dependent on ANGPTL4 expression to promote human colorectal cancer metastasis. Chih-Jie Shen, et al. Theranostics. 2020;10(16):7083-7099. PMC7330862, F8

Schematic diagram of the ANGPTL4/NOX4/ROS pathway in regulation of hyperlipidemia-induced CRC metastasis. The metastatic properties of tumor cells are triggered by circulating lipids. OA-induced ANGPTL4 secretion further promotes NOX4 expression, which elevates ROS levels in cells, resulting in enhancement of tumor extravasation.

Possible Homo sapiens genes, matched automatically to the figure's text: ANGPTL4, NOX4, JUN, FOS, FOSB, FOSL2, JUNB, FOSL1, JUND
